Organism: Flavobacterium johnsoniae (strain ATCC 17061 / DSM 2064 / JCM 8514 / BCRC 14874 / CCUG 350202 / NBRC 14942 / NCIMB 11054 / UW101) (Cytophaga johnsonae)

Sub-pathway: L-methionine from L-homocysteine (MetE route)
Step 1 of 1: 5-methyltetrahydropteroyltriglutamate--homocysteine methyltransferase, gene metE (Fjoh_1519), UniProt A5FJR8, EC 2.1.1.14
  5-methyltetrahydropteroyltri-L-glutamate + L-homocysteine = tetrahydropteroyltri-L-glutamate + L-methionine [RHEA:21196]
  Cofactors: Zn(2+)
  Function: Catalyzes the transfer of a methyl group from 5-methyltetrahydrofolate to homocysteine resulting in methionine formation.
  Evidence for the pathway: by sequence model

Pathway: L-methionine biosynthesis via de novo pathway (amino-acid biosynthesis) in Flavobacterium johnsoniae (strain ATCC 17061 / DSM 2064 / JCM 8514 / BCRC 14874 / CCUG 350202 / NBRC 14942 / NCIMB 11054 / UW101) (Cytophaga johnsonae).
